# LPA
Organism: Homo sapiens
Identifier: P08519
Protein name: Apolipoprotein(a)

Regulation collected from pathway and interaction resources:
1. Binding partners, no direction known: APOH [HPRD, MPPI; PMID 9269765]; CANX [BioGRID, HPRD; PMID 12562843, 9717723, 9925657]; CELA1 [HINT, HPRD; PMID 8864963, 9111002]; ELANE [HINT, HPRD; PMID 8864963, 9111002]; FBLN5 [HPRD, SPIKE; PMID 12111551, 16713569]; FN1 [HINT, HPRD; PMID 2531657, 9269765]

Intercellular roles and location: ecm regulator, extracellular, intracellular, ligand, secreted